Candidate Homo sapiens genes, from OCR of the figure and alias matching: RSU1, ILK, CDC42, NCK2, PAK1, EGF

Caption: Rsu1 is a critical component for regulation of p38 Map kinase signaling from the IPP complex. Rsu1 is required for the constitutive and EGF-induced p38 signaling. The elimination of Rsu1 reduces both constitutive and EGF-induced p38 phosphorylation and the expression of N92D-Rsu1 activates constitutive p38 signaling. p38 Map kinase can be activated by detachment and this may occur via the αPix-induced Rac pathway. Dashed and dotted lines represent incompletely characterized pathways
Paper: Rsu1 contributes to regulation of cell adhesion and spreading by PINCH1-dependent and - independent mechanisms. Reyda Gonzalez-Nieves, et al. J Cell Commun Signal. 2013 Dec;7(4):279-293. PMC3889256, F7
Pathway figure: Rsu1 is a critical component for regulation of p38 Map kinase signaling from the IPP complex
